Network: Transport of norepinephrine into neuron
KEGG network element N01920, Homo sapiens
Type: Reference

## Definition
Norepinephrine(extracellular) -- SLC6A2 -> Norepinephrine(cyto)

## Steps
(1) Norepinephrine(extracellular) (L-Noradrenaline) is converted or moved to Norepinephrine(cyto) (L-Noradrenaline) by SLC6A2.

## Metabolites
- L-Noradrenaline (C00547)

## Genes
- SLC6A2; solute carrier family 6 member 2 (GeneID 6530)

## Network maps
- Neuroactive ligand signaling (nt06544)

## Pathways
- Neuroactive ligand signaling (hsa04082)

## References
- Thackeray JT et al. Altered sympathetic nervous system signaling in the diabetic heart: emerging targets for molecular imaging. Am J Nucl Med Mol Imaging 2:314-34 (2012)
- Zhou J. Norepinephrine transporter inhibitors and their therapeutic potential. Drugs Future 29:1235-1244 (2004) doi:10.1358/dof.2004.029.12.855246
